Chemistry-Assisted Proteomic Profiling of O-GlcNAcylation
Chemistry-Assisted Proteomic Profiling of O-GlcNAcylation. Qiang Zhu, et al. Front Chem. 2021;9:702260. PMC8267408, F1

The source of O-GlcNAcylation donor UDP-GlcNAc in the cells. Glucose is converted to UDP-GlcNAc through the hexosamine biosynthetic pathway (HBP). Enzyme names shown in blue. GFAT: Glutamine fructose-6-phosphate amino-transferase, GNPNAT1: Glucosamine-Phosphate N-Acetyltransferase 1, PGM3: Phosphoglucomutase 3, UAP1: UDP-N-Acetylglucosamine pyrophosphorylase 1. UDP-GlcNAc also can be produced by the GlcNAc and GalNAc salvage pathways. Enzyme names shown in blue. NAGK: GlcNAc kinase, AGM1: GlcNAc-6-phosphate mutase, AGX1 or AGX2: UDP-GlcNAc pyrophosphorylase, GALK2: Galactokinase 2, GALE: UDP-galactose-4′-epimerase. Bold arrow represents that reaction is easier to perform. O-GlcNAc transferase (OGT) and O-GlcNAc hydrolase (OGA) regulate the addition and the removal of O-GlcNAc, respectively.

Candidate Homo sapiens genes, from OCR of the figure and alias matching: PGM3, NAGK, OGT, OGA, GALE, GALK2
Candidate Mus musculus genes, from OCR of the figure and alias matching: Pgm3, oh, Nagk, Ogt, Oga, H20, Gale, Galk2
